MNXR159011: Isocholic acid transport via bicarbonate countertransport

Reaction: Isochenodeoxycholic acid (MNXM1093244) [side 1] + hydrogencarbonate (MNXM1094693) [side 2] = Isochenodeoxycholic acid (MNXM1093244) [side 2] + hydrogencarbonate (MNXM1094693) [side 1]
Mass and charge balanced. Transport between compartments.
Compounds:
- Isochenodeoxycholic acid (MNXM1093244; biggM:isochol)
- hydrogencarbonate (MNXM1094693; chebi:17544), CHO3, charge -1, SMILES [H]OC(=O)[O-]

The same reaction in each source database:
- BiGG ISOCHOLt (Isocholic acid transport via bicarbonate countertransport): Bicarbonate [extracellular] + Isochenodeoxycholic acid; 3beta,7alpha,12alpha-Trihydroxy-5beta-cholanic acid [cytosol] = Bicarbonate [cytosol] + Isochenodeoxycholic acid; 3beta,7alpha,12alpha-Trihydroxy-5beta-cholanic acid [extracellular]
